Source: MetaCyc pathway diagram

Processes:
1. O2 + catechol => HMS + H+
   catalysed by: pyrogallol dioxygenase / catechol dioxygenase; catechol 2,3-dioxygenase; XylE
2. NAD+ + H2O + HMS => NADH + 2 H+ + (2Z,4E)-2-hydroxyhexa-2,4-dienedioate
   catalysed by: PraB; 2-hydroxymuconate 6-semialdehyde dehydrogenase (inhibited by p-chloromercuribenzoate, iodoacetate, Cu2+, Zn2+, N-ethylmaleimide, Hg2+); XylG
3. (2Z,4E)-2-hydroxyhexa-2,4-dienedioate <=> (3E)-2-oxohex-3-enedioate
   catalysed by: 4-oxalocrotonate tautomerase (inhibited by tiron, Ca2+, oxaloacetate, p-chloromercuribenzoate, iodoacetate, Zn2+, 2-oxopent-4-enoate, 2-oxovalerate, Mn2+, K+, Mg2+); XylH; PraC; CnbG
4. (3E)-2-oxohex-3-enedioate + H+ => CO2 + (2Z)-2-hydroxypenta-2,4-dienoate
   catalysed by: 2-oxo-3-hexenedioate decarboxylase (needs or is activated by Mg2+) (inhibited by N-ethylmaleimide, Mn2+, tiron, p-chloromercuribenzoate, ferricyanide, Fe2+, Co2+, iodoacetate); PraD; AmnE (needs or is activated by Mg2+, Mn2+) (inhibited by Cu2+, Ag+, Fe3+, Fe2+); CnbF; XylI; NbaG

Pathway name: catechol degradation to 2-hydroxypentadienoate II

Identifier: PWY-5419
